Pathway figure: Schematic diagram for the mechanism of SYT7-ALDH1A3 axis mediated carcinogenesis in NPC
Paper: SYT7 accelerates nasopharyngeal carcinoma progression via ALDH1A3-mediated STAT3 signaling activation. Kai Xu, et al. Oncogenesis. 2025 Dec;14(1). PMC12064795, F7
Text mining of the figure suggests these Homo sapiens genes: SYT7, ALDH1A3, STAT3

Caption: SYT7 stabilizes ALDH1A3 by inhibiting its ubiquitin-mediated proteolysis. ALDH1A3 enhances STAT3 phosphorylation, indicating activation of the IL-6/STAT3 signaling pathway. Additionally, ALDH1A3 promotes glycolysis in NPC. The synergistic effects of STAT3 activation and enhanced glycolysis drive NPC progression. Created in BioRender
